Pathway figure: Oncopreventive and oncotherapeutic potential of licorice triterpenoid compound glycyrrhizin and its derivatives: Molecular insights
Paper: Oncopreventive and oncotherapeutic potential of licorice triterpenoid compound glycyrrhizin and its derivatives: Molecular insights. Rifika Jain, et al. Pharmacol Res. 2022 Apr;178:106138-106138. PMC8857760, F3
Text mining of the figure suggests these Homo sapiens genes: FAS, BID, BAX, APAF1
Text mining of the figure suggests these Mus musculus genes: Fasl, Fas, Bid, Bax, Apaf1

Caption: Schematic representation depicts that GA induces cell death. GA can induce cell death via two different mechanisms. The first extrinsic pathway includes the activation of the death receptor followed by a cascade of proteolysis of caspases leading to cells committed to death. A second intrinsic pathway is a mitochondrial-mediated pathway in response to stress. GA activates pro-apoptotic protein Bax and Bak while it inhibits the anti-apoptotic protein Bcl-2 and Bcl-xl.
